EC 2.1.1.205: tRNA (cytidine32/guanosine34-2'-O)-methyltransferase (BRENDA)
Reaction: S-adenosyl-L-methionine + cytidine32/guanosine34 in tRNA = S-adenosyl-L-homocysteine + 2'-O-methylcytidine32/2'-O-methylguanosine34 in tRNA
Class: Transferases > Transferring one-carbon groups > Methyltransferases
Synonyms: Trm7p
MetaCyc pathways: tRNA methylation (yeast)

Protein:
- TRM7 (P38238); Saccharomyces cerevisiae, Saccharomyces cerevisiae ATCC 204508 [Pintard 2002, Hirata 2019]

Natural substrates and products:
- S-adenosyl-L-methionine + cytidine32/guanosine34 in tRNA -> S-adenosyl-L-homocysteine + 2'-O-methylcytidine32/2'-O-methylguanosine34 in tRNA (the enzyme catalyses the formation of 2'-O-methylnucleotides at positions 32 and 34 of the yeast tRNAPhe, tRNATrp and, possibly, tRNALeu); Saccharomyces cerevisiae [Pintard 2002]
- S-adenosyl-L-methionine + cytidine32/guanosine34 in tRNALeu -> S-adenosyl-L-homocysteine + 2'-O-methylcytidine32/2'-O methylguanosine34 in tRNALeu (enzyme complex Trm7-Trm734); Saccharomyces cerevisiae, Saccharomyces cerevisiae ATCC 204508 [Hirata 2019]
- S-adenosyl-L-methionine + cytidine32/guanosine34 in tRNAPhe -> S-adenosyl-L-homocysteine + 2'-O-methylcytidine32/2'-O methylguanosine34 in tRNAPhe (enzyme complex Trm7-Trm734); Saccharomyces cerevisiae, Saccharomyces cerevisiae ATCC 204508 [Hirata 2019]
- S-adenosyl-L-methionine + cytidine32/guanosine34 in tRNATrp -> S-adenosyl-L-homocysteine + 2'-O-methylcytidine32/2'-O methylguanosine34 in tRNATrp (enzyme complex Trm7-Trm734); Saccharomyces cerevisiae, Saccharomyces cerevisiae ATCC 204508 [Hirata 2019]

Substrates and products:
- the enzymatic activity of Trm7-Trm734 is measured by incorporation of 14C-methyl groups from [methyl-14C]-SAM into tRNA transcripts. Although these mutant tRNAPhe transcripts are methylated by Trm7-Trm734, the substitution of G34 by C or U (G34C or G34U) strongly enhances the methyl-group acceptance activity. Trm7-Trm734 preferentially methylates pyrimidine nucleoside at position 34 (pyrimidine34) rather than purine nucleoside. Of the 43 tRNA molecular species in Saccharomyces cerevisiae, only tRNAPhe, tRNATrp and tRNALeu possess the combination of Cm32, m1G37 and/or pyrimidine34 in the normal anticodon-loop, which is required for the effective methylation by Trm7-Trm734; Saccharomyces cerevisiae, Saccharomyces cerevisiae ATCC 204508 [Hirata 2019]
- S-adenosyl-L-methionine + cytidine32/guanosine34 in tRNA -> S-adenosyl-L-homocysteine + 2'-O-methylcytidine32/2'-O-methylguanosine34 in tRNA (Trm7p methylates the 2'-O-ribose of nucleotides at positions 32 and 34 of the tRNA anticodon loop, both in vivo and in vitro); Saccharomyces cerevisiae [Pintard 2002]

Cofactors:
- S-adenosyl-L-methionine (binding structure with Trm7-Trm734, overview); Saccharomyces cerevisiae [Hirata 2019]

Metals and ions:
- Mg2+ (required); Saccharomyces cerevisiae [Hirata 2019]

Function:
- the structure of tRNA methyltransferase complex of Trm7 and Trm734 (regulator of Ty1 transposition protein 10, RTT10, UniProt Q08924) reveals another binding interface for tRNA recognition, crystal structure analysis and substrate tRNA recognition by Trm7-Trm734, and active site structure, overview. Hydrogen bonds and salt bridges between Trm7 and Trm734 are determined; Saccharomyces cerevisiae [Hirata 2019]
- evolution (sequence and structure-function comaprisons of yeast Trm7 and Trm7 enzymes from other species. Trm7 has the class I-type Rossmann fold, frequently found in SAM-dependent RNA methyltransferases, and probably employs a 2'-O-methylation mechanism similar to that of Escherichia coli RlmE, given that their overall structures are similar and that catalytic residues and SAM-binding mode are highly conserved); Saccharomyces cerevisiae [Hirata 2019]
- malfunction (a trm7DELTA strain, which is viable but grows slowly, translation is impaired. Protein synthesis is reduced to 30% in the deleted strain, compared with an isogenic wild-type strain. The formation of 2'-O-methylcytidine32 and guanosine34 is abolished in the trm7DELTA strain); Saccharomyces cerevisiae [Pintard 2002]
- metabolism (the degree of some of the modifications in tRNAs from Saccharomyces cerevisiae may be regulated by the balance between substrate tRNAs and modification enzymes. Because one of key modifications, Cm32, is conferred by Trm7-Trm732, it is clear that the activity of Trm7-Trm734 is regulated by the quantitative balance between Trm732 and Trm734); Saccharomyces cerevisiae [Hirata 2019]

Localisation:
- cytoplasm; Saccharomyces cerevisiae [Pintard 2002]
- cytoplasm (Trm7, Trm732, and Trm734 are localized to cytoplasm); Saccharomyces cerevisiae [Hirata 2019]

Variants:
- D49A (abolishes almost completely the formation of 2'-O-methylcytidine32, no activity is detected for guanine34); Saccharomyces cerevisiae [Pintard 2002]

Subunits:
- heterodimer (Trm7 forms a heterodimer with Trm734); Saccharomyces cerevisiae [Hirata 2019]

pH optimum:
- 7.5 (assay at); Saccharomyces cerevisiae [Hirata 2019]

Temperature optimum:
- 30 °C (assay at); Saccharomyces cerevisiae [Hirata 2019]

Crystal structure:
- purified recombinant enzyme complexes Trm7-Trm734 and Trm7-Trm734-SAM, hanging drop vapor diffusion technique, mixing of 3 mg/ml protein solution with reservoir solution containing 0.1 M HEPES-NaOH, pH 7.5, 2 M (NH4)2SO4, 2% PEG 400, 2 mM phenol, and 3% ethylene-glycol, and equilibration against 0.2m ml reservoir solution, soaking of the crystals in in the mother liquor containing 1 mM SAM for complex 2, 20°C, 5 days, X-ray diffraction structure determination and analysis at 2.32-3.20 A resolution; Saccharomyces cerevisiae [Hirata 2019]

Cloning:
- gene trm7, recombinant expression of trm7 in Escherichia coli strain BL21(DE3) Rosetta 2, coexpression of trm732 and trm734, construction of Trm7-Trm734 and Trm7-Trm732 co-expression vectors; Saccharomyces cerevisiae [Hirata 2019]

Purification:
- wild-type and mutant strain D49A; Saccharomyces cerevisiae [Pintard 2002]

Names used:
- trm7; Saccharomyces cerevisiae [Hirata 2019]
- Trm7p; Saccharomyces cerevisiae [Pintard 2002, Hirata 2019]

References:
[Pintard 2002] Pintard, L.; Lecointe, F.; Bujnicki, J.M.; Bonnerot, C.; Grosjean, H.; Lapeyre, B. Trm7p catalyses the formation of two 2'-O-methylriboses in yeast tRNA anticodon loop (2002), EMBO J., 21, 1811-1820.
[Hirata 2019] Hirata, A.; Okada, K.; Yoshii, K.; Shiraishi, H.; Saijo, S.; Yonezawa, K.; Shimizu, N.; Hori, H. Structure of tRNA methyltransferase complex of Trm7 and Trm734 reveals a novel binding interface for tRNA recognition (2019), Nucleic Acids Res., 47, 10942-10955 .